Microbial production of small peptide: pathway engineering and synthetic biology
Microbial production of small peptide: pathway engineering and synthetic biology. Zhiyong Wu, et al. Microb Biotechnol. 2021 Nov;14(6):2257-2278. PMC8601181, F1

Schematic representation of biosynthetic mechanisms of RiPPs and NRPs.A. The biosynthesis of RiPPs undergoes the ribosome and post‐translational modification machinery. The precursor peptide usually consists of an N‐terminal leader peptide (for recognition by PTM enzymes and for export) and a core peptide (harbouring various PTM sites). In some cases, the C‐terminal follower peptide serves as a leader peptide or transcriptional factor. Following the completion of PTMs, the leader peptide and follower peptide are removed by proteolysis. Examples of different small peptides belong to the RiPPs family.B. Model of an NRPS assembly line showing the typical linear. (A)‐adenylation domain, (T)‐thiolation domain, (C)‐condensation domains, (TE)‐thioesterase domain. The module of NRPS may contain additional domains including epimerization (E), N‐methylation (M) and cyclization (Cy) domains. Examples of different small peptides produced by NRPS assembly lines.
